Possible mechanisms of MAPK pathway and its crosstalks with cAMP/PKA, AhR, and PKC signaling in melanogenesis
Role of MAPK Pathways in the Pathogenesis of Vitiligo. Yuexi Liu, et al. Curr Issues Mol Biol. 2026 Jun;48(6). PMC13297630, F1

The possible mechanisms of MAPK pathway and its crosstalks with cAMP/PKA, AhR, and PKC signaling in melanogenesis. MAPK, mitogen-activated protein kinase; MAP3K, MAPK kinase kinases; MAP2K, MAPK kinases; LPS, lipopolysaccharide; USF-1, upstream stimulating factor-1; TYR, tyrosinase; POMC, pro-opiomelanocortin; MCIR, melanin cortin-1 receptor; α-MSH, a–melanocyte-stimulating hormone; c-AMP, cyclic adenosine monophosphate; PKA, c-AMP dependent protein kinase A; CREB, c-AMP response element-binding protein; CRE, c-AMP response element; CRTC3, CREB-regulated transcription coactivator 3; MITF, microphthalmia-associated transcription factor; TRP-1, tyrosinase-related protein 1; TRP-2, tyrosinase-related protein 2; SCF, stem cell factor; c-KIT, proto-oncogene c-Kit; DUSPs, dual-specificity MAPK phosphatases; RSK, ribosomal s6 kinase; AhR, aryl hydrocarbon receptor; hsp90, heat shock protein 90; p23, co-chaperone protein; XAP-2, hepatitis B virus X-associated protein 2; ET-1, Endothelin-1; EDNRB, Endothelin Receptor Type B; PLC, phospholipase C; PKC, protein kinase C. Created in BioRender. Liu, C. (2026) https://BioRender.com/np4pdbt

Text mining of the figure suggests these Homo sapiens genes: MAPKAPK2, POMC, MC1R, AHR, CRTC3, USF1, MITF, EDNRB
